Overview of the multimodular strategy for betulinic acid-related triterpenoid production in Y
Boosting the biosynthesis of betulinic acid and related triterpenoids in Yarrowia lipolytica via multimodular metabolic engineering. Cong-Cong Jin, et al. Microb Cell Fact. 2019;18:77. PMC6498500, F1

Overview of the multimodular strategy for betulinic acid-related triterpenoid production in Y. lipolytica. All the genes that were engineered in this study are presented, and the betulinic acid biosynthesis pathway was divided into four modules: the red arrow represents the heterogenous CYP/CPR module (CYP is lupeol C-28 oxidase and CPR is NADPH-cytochrome P450 reductase. Both originate from the five sources). The yellow arrow represents the MVA module with 3 genes (ERG1/ERG9/HMG1) that are overexpressed separately or simultaneously. The green arrow represents the redox cofactor supply module with four introduced genes, namely, EMC, EMT, Rtme (encoding malic enzyme, which is responsible for NADPH generation) and Gapc (encoding glyceraldehyde-3-phosphate dehydrogenase, which is responsible for NADH generation). The blue arrow represents the acetyl-CoA generation module with seven endogenous genes overexpressed (ACL1 and ACL2, encoding ATP citrate lyase, which can directly increase acetyl-CoA levels; PXA1, MFE1, PEX10, POT1 and TGL3 in the β-oxidation pathway, which are responsible for the catabolism of fatty acids to generate acetyl-CoA)

Text mining of the figure suggests these Homo sapiens genes: POT1, PEX10, RASA1, RGS6, DECR1, ITK, SLC22A3, ACLY, PPIG, CYP17A1, CYP19A1, CYP20A1, CYP21A2, CYP24A1, CYP39A1, TBXAS1, CYP46A1, CYP51A1, CYP1A1, CYP1A2, CYP1B1, CYP11A1, CYP11B1, CYP11B2, CYP2A13, CYP2A6, CYP2A7, CYP2B6, CYP2C18, CYP2C19, CYP2C8, CYP2C9, CYP2D6, CYP2D7, CYP2E1, CYP2F1, CYP2J2, CYP2R1, CYP2S1, CYP2U1, CYP2W1, CYP26A1, CYP26B1, CYP26C1, CYP27A1, CYP27B1, CYP27C1, CYP3A4, CYP3A43, CYP3A5, CYP3A7, CYP4A11, CYP4A22, CYP4B1, CYP4F11, CYP4F12, CYP4F2, CYP4F22, CYP4F3, CYP4F8, CYP4V2, CYP4X1, CYP4Z1, CYP7A1, CYP7B1, CYP8B1, PTGIS, POR, HMGB1, HMGB1P5, TMED7, LINC01194, EHHADH, MSX2, FDFT1, KCNH2, CUZD1
